Pathway figure: Figure 1. Engineered pathway for NRGI from NRG in S. pombe. NRGI is produced from exogenous NRG via sequential glycosylation using AtGT-2, Cm1,2RhaT, and AtRHM2 in engineered S. pombe cells. UDP-Glc is synthesized from Glc by the endogenous enzymes
Paper: Production of flavonoid O-diglycoside naringin via sequential glycosylation in engineered Schizosaccharomyces pombe as a whole-cell biocatalyst. Arisa Kubomura, et al. Plant Biotechnol (Tokyo). 2026 Jun 25;43(2). PMC13324211, F0

Caption: Figure 1. Engineered pathway for NRGI from NRG in S. pombe. NRGI is produced from exogenous NRG via sequential glycosylation using AtGT-2, Cm1,2RhaT, and AtRHM2 in engineered S. pombe cells. UDP-Glc is synthesized from Glc by the endogenous enzymes
